Reaction: 8 malonyl-CoA + 7 H(+) = octaketide SEK4 + 8 CO2 + 8 CoA + H2O
Mass and charge balanced.

The same reaction in each source database:
- ModelSEED: 7 H+ + 8 Malonyl-CoA = H2O + 8 CoA + 8 CO2 + SEK4

Names: RXN-10734.c
EC numbers: 2.3.1.-
Source identifiers: ModelSEED rxn21089
MetaNetX MNXR116495
